# DEFB106B
Organism: Homo sapiens

Receptors in cell-cell communication lists:
CCR2 (C-C chemokine receptor type 2): listed by Cellinker (via LIANA), ConnectomeDB2025, ICELLNET v2, LIANA consensus, NicheNet v2; Chemokine; PMID 23938203